Caption: Robust cyp26a1 and raraa RA regulation could participate in maintaining RA signaling in vivo. A, The proposed two-tailed gradient along the antero-posterior axis of the embryo is controlled by local degradation of RA by CYP26A1 the expression of which is activated by RA and inhibited by FGF pathway (). RALDH2 synthetizes RA and its expression is activated by FGF. B, In WT embryos, cyp26a1 is activated by RA by any of the 4 RAR subtypes. However, RAR-αA is the only subtype to be strongly activated by RA. In the case of an impaired availability of RARs (eg, knockdown), the robust activation of raraa by RA ensures the subsequent activation of cyp26a1, necessary for the control of RA level in vivo. Ant, anterior; FGF, fibroblast growth factor; Post, posterior; WT, wild type.
Paper: Retinoic Acid Receptor Subtype-Specific Transcriptotypes in the Early Zebrafish Embryo. Eric Samarut, et al. Mol Endocrinol. 2014 Feb;28(2):260-272. PMC5427955, F6
Pathway figure: Robust cyp26a1 and raraa RA regulation could participate in maintaining RA signaling in vivo
